Mexacarbate
KEGG compound C18952
Also called: Zectran

[Properties]
Formula: C12H18N2O2
Exact mass: 222.1368
Mol weight: 222.28

[Cross-references]
CAS: 315-18-4
PubChem: 124489624
